Curated chemical-gene interactions, Comparative Toxicogenomics Database (part 8 of 20)
Organism: Mus musculus

- PPARA protein inhibits the reaction [the compound results in increased expression of FOLR2 mRNA] (PMID 19850644)
- the compound inhibits the reaction [[Streptozocin co-treated with Dietary Fats] results in decreased expression of FOSB mRNA] (PMID 33484791)
- [diethyl phthalate co-treated with the compound co-treated with diisononyl phthalate co-treated with Dibutyl Phthalate co-treated with diisobutyl phthalate co-treated with butylbenzyl phthalate] affects the expression of FOSB mRNA (PMID 39150890)
- the compound results in increased methylation of and results in decreased expression of FOXK1 mRNA (PMID 34120004)
- PPARA protein promotes the reaction [the compound results in decreased expression of FOXP1 mRNA] (PMID 19850644)
- PPARA protein promotes the reaction [the compound results in decreased expression of FOXQ1 mRNA] (PMID 19850644)
- [bisphenol A co-treated with the compound] results in decreased expression of FSHB mRNA (PMID 22828881)
- [bisphenol A co-treated with the compound] results in decreased secretion of FSHB protein (PMID 22828881)
- [the compound co-treated with diethyl phthalate co-treated with Dibutyl Phthalate co-treated with butylbenzyl phthalate co-treated with diisononyl phthalate co-treated with diisobutyl phthalate] results in decreased expression of FSHB protein (PMID 34597818)
- Gallic Acid inhibits the reaction [the compound results in increased expression of FSHB protein] (PMID 35196152)
- [diethyl phthalate co-treated with the compound co-treated with Dibutyl Phthalate co-treated with diisononyl phthalate co-treated with diisobutyl phthalate co-treated with butylbenzyl phthalate] results in decreased expression of FSHR mRNA (PMID 28013214)
- Apigenin inhibits the reaction [the compound results in decreased expression of FTH1 mRNA] (PMID 35500696)
- Apigenin inhibits the reaction [the compound results in decreased expression of FTH1 protein] (PMID 35500696)
- Apigenin inhibits the reaction [the compound results in decreased expression of FTL mRNA] (PMID 35500696)
- [Streptozocin co-treated with the compound] results in increased expression of FXYD4 mRNA (PMID 31606821)
- [diethyl phthalate co-treated with the compound co-treated with diisononyl phthalate co-treated with Dibutyl Phthalate co-treated with diisobutyl phthalate co-treated with butylbenzyl phthalate] affects the expression of FZD2 mRNA (PMID 39150890)
- [diethyl phthalate co-treated with the compound co-treated with diisononyl phthalate co-treated with Dibutyl Phthalate co-treated with diisobutyl phthalate co-treated with butylbenzyl phthalate] affects the expression of FZD8 mRNA (PMID 39150890)
- PPARA protein promotes the reaction [the compound results in increased expression of G3BP2 mRNA] (PMID 19850644)
- PPARA gene mutant form inhibits the reaction [the compound results in increased expression of G6PC1 mRNA] (PMID 30660623)
- the compound promotes the reaction [[Streptozocin co-treated with Dietary Fats] results in decreased activity of G6PD protein] (PMID 33484791)
- [Streptozocin co-treated with Dietary Fats co-treated with the compound] results in increased expression of GABRA4 mRNA (PMID 33484791)
- the compound promotes the reaction [[Streptozocin co-treated with Dietary Fats co-treated with Dietary Sugars] results in decreased expression of GABRR1 mRNA] (PMID 32303808)
- [diethyl phthalate co-treated with the compound co-treated with diisononyl phthalate co-treated with Dibutyl Phthalate co-treated with diisobutyl phthalate co-treated with butylbenzyl phthalate] affects the expression of GADD45A mRNA (PMID 39150890)
- PPARA protein promotes the reaction [the compound results in increased expression of GALE mRNA] (PMID 19850644)
- [diethyl phthalate co-treated with the compound co-treated with diisononyl phthalate co-treated with Dibutyl Phthalate co-treated with diisobutyl phthalate co-treated with butylbenzyl phthalate] affects the expression of GALNT4 mRNA (PMID 39150890)
- [diethyl phthalate co-treated with the compound co-treated with diisononyl phthalate co-treated with Dibutyl Phthalate co-treated with diisobutyl phthalate co-treated with butylbenzyl phthalate] affects the expression of GANAB mRNA (PMID 39150890)
- PPARA protein promotes the reaction [the compound results in increased expression of GAS6 mRNA] (PMID 19850644)
- 6-(4-fluorophenyl)-2,3-dihydro-5-(4-pyridinyl)imidazo(2,1-b)thiazole inhibits the reaction [the compound results in increased expression of GATA3 protein] (PMID 19382104)
- Plant Preparations inhibits the reaction [the compound results in increased expression of GATA3 protein] (PMID 19382104)
- [bisphenol A co-treated with the compound co-treated with diethyl phthalate co-treated with diisononyl phthalate co-treated with di-n-octyl phthalate co-treated with Dibutyl Phthalate co-treated with butylbenzyl phthalate co-treated with diisodecyl phthalate] results in decreased expression of GATA4 mRNA (PMID 37364641)
- [diethyl phthalate co-treated with the compound co-treated with diisononyl phthalate co-treated with Dibutyl Phthalate co-treated with diisobutyl phthalate co-treated with butylbenzyl phthalate] affects the expression of GATA4 mRNA (PMID 39150890)
- Verapamil promotes the reaction [the compound results in decreased expression of GATA4 mRNA] (PMID 31086358)
- Verapamil promotes the reaction [the compound results in decreased expression of GATA4 protein] (PMID 31086358)
- [Streptozocin co-treated with the compound] results in decreased expression of GCG mRNA (PMID 31606821)
- [Streptozocin co-treated with Dietary Fats co-treated with the compound] results in decreased expression of GCK protein (PMID 33484791)
- [bisphenol A co-treated with the compound co-treated with diethyl phthalate co-treated with diisononyl phthalate co-treated with di-n-octyl phthalate co-treated with Dibutyl Phthalate co-treated with butylbenzyl phthalate co-treated with diisodecyl phthalate] results in decreased expression of GCLC mRNA (PMID 37364641)
- Lycopene inhibits the reaction [the compound results in increased expression of GCLC mRNA] (PMID 35917956, 36610486)
- Lycopene inhibits the reaction [the compound results in increased expression of GCLM mRNA] (PMID 35917956)
- PPARA protein promotes the reaction [the compound results in increased expression of GDA mRNA] (PMID 19850644)
- PPARA protein promotes the reaction [the compound results in increased expression of GDE1 mRNA] (PMID 19850644)
- [diethyl phthalate co-treated with the compound co-treated with diisononyl phthalate co-treated with Dibutyl Phthalate co-treated with diisobutyl phthalate co-treated with butylbenzyl phthalate] affects the expression of GDF15 mRNA (PMID 39150890)
- PDE3A mRNA promotes the reaction [the compound results in decreased expression of GDF9 protein] (PMID 33234378)
- [Tetrachlorodibenzodioxin co-treated with 2,4,5,2',4',5'-hexachlorobiphenyl co-treated with the compound co-treated with bisphenol A] results in decreased expression of GGCT mRNA (PMID 28433925)
- [bisphenol A co-treated with the compound co-treated with Dibutyl Phthalate co-treated with butylbenzyl phthalate co-treated with diethyl phthalate co-treated with di-n-octyl phthalate co-treated with diisodecyl phthalate co-treated with diisononyl phthalate] results in increased expression of GGT1 protein (PMID 35739755)
- [Streptozocin co-treated with the compound] results in decreased expression of GGT1 mRNA (PMID 31606821)
- PPARA protein promotes the reaction [the compound results in increased expression of GHITM mRNA] (PMID 19850644)
- the compound results in decreased expression of and results in increased phosphorylation of GJA1 protein (PMID 36087924)
- [diethyl phthalate co-treated with the compound co-treated with diisononyl phthalate co-treated with Dibutyl Phthalate co-treated with diisobutyl phthalate co-treated with butylbenzyl phthalate] results in increased expression of GJA1 mRNA (PMID 40323316)
- Lycopene inhibits the reaction [the compound results in decreased expression of and results in increased phosphorylation of GJA1 protein] (PMID 36087924)
- selenomethylselenocysteine inhibits the reaction [the compound results in decreased expression of GJA1 protein] (PMID 39360521)
- PDE3A mRNA promotes the reaction [the compound results in decreased expression of GJA4 protein] (PMID 33234378)
- PPARA protein promotes the reaction [the compound results in decreased expression of GJA4 mRNA] (PMID 19850644)
- [bisphenol A co-treated with the compound co-treated with Dibutyl Phthalate co-treated with butylbenzyl phthalate co-treated with diethyl phthalate co-treated with di-n-octyl phthalate co-treated with diisodecyl phthalate co-treated with diisononyl phthalate] results in increased expression of GK mRNA (PMID 35739755)
- [diethyl phthalate co-treated with the compound co-treated with diisononyl phthalate co-treated with Dibutyl Phthalate co-treated with diisobutyl phthalate co-treated with butylbenzyl phthalate] affects the expression of GLIPR2 mRNA (PMID 39150890)
- [Streptozocin co-treated with Dietary Fats co-treated with the compound] results in increased expression of GLIS1 mRNA (PMID 33484791)
- [diethyl phthalate co-treated with the compound co-treated with diisononyl phthalate co-treated with Dibutyl Phthalate co-treated with diisobutyl phthalate co-treated with butylbenzyl phthalate] affects the expression of GLS mRNA (PMID 39150890)
- [bisphenol A co-treated with the compound co-treated with diethyl phthalate co-treated with diisononyl phthalate co-treated with di-n-octyl phthalate co-treated with Dibutyl Phthalate co-treated with butylbenzyl phthalate co-treated with diisodecyl phthalate] results in decreased expression of GLS2 mRNA (PMID 37364641)
- [diethyl phthalate co-treated with the compound co-treated with diisononyl phthalate co-treated with Dibutyl Phthalate co-treated with diisobutyl phthalate co-treated with butylbenzyl phthalate] affects the expression of GMEB1 mRNA (PMID 39150890)
- PPARA protein promotes the reaction [the compound results in decreased expression of GNA14 mRNA] (PMID 19850644)
- the compound results in increased methylation of and results in decreased expression of GNG4 mRNA (PMID 34120004)
- the compound inhibits the reaction [[Streptozocin co-treated with Dietary Fats] results in decreased expression of GNGT1 mRNA] (PMID 33484791)
- PPARA protein promotes the reaction [the compound results in decreased expression of GNPTG mRNA] (PMID 19850644)
- [bisphenol A co-treated with the compound] results in decreased expression of GNRH1 mRNA (PMID 22828881)
- [bisphenol A co-treated with the compound co-treated with Dibutyl Phthalate co-treated with butylbenzyl phthalate co-treated with diethyl phthalate co-treated with di-n-octyl phthalate co-treated with diisodecyl phthalate co-treated with diisononyl phthalate] results in increased expression of GOT1 protein (PMID 35739755)
- ferrostatin-1 inhibits the reaction [the compound results in increased expression of GOT1 protein] (PMID 36438553)
- Polyphenols inhibits the reaction [the compound results in increased expression of GOT1 protein] (PMID 37753369)
- [Dietary Sucrose co-treated with Dietary Fats co-treated with bisphenol A co-treated with the compound co-treated with Tetrachlorodibenzodioxin co-treated with 2,4,5,2',4',5'-hexachlorobiphenyl] results in increased expression of GOT2 mRNA (PMID 30722647)
- [Streptozocin co-treated with the compound] results in decreased expression of GP2 mRNA (PMID 31606821)
- [Tetrachlorodibenzodioxin co-treated with 2,4,5,2',4',5'-hexachlorobiphenyl co-treated with the compound co-treated with bisphenol A] results in decreased expression of GPAT2 mRNA (PMID 28433925)
- [diethyl phthalate co-treated with the compound co-treated with diisononyl phthalate co-treated with Dibutyl Phthalate co-treated with diisobutyl phthalate co-treated with butylbenzyl phthalate] affects the expression of GPCPD1 mRNA (PMID 39150890)
- [diethyl phthalate co-treated with the compound co-treated with diisononyl phthalate co-treated with Dibutyl Phthalate co-treated with diisobutyl phthalate co-treated with butylbenzyl phthalate] affects the expression of GPD1 mRNA (PMID 39150890)
- [bisphenol A co-treated with the compound co-treated with Dibutyl Phthalate co-treated with butylbenzyl phthalate co-treated with diethyl phthalate co-treated with di-n-octyl phthalate co-treated with diisodecyl phthalate co-treated with diisononyl phthalate] results in increased expression of GPER1 protein (PMID 35739755)
- [bisphenol A co-treated with the compound co-treated with diethyl phthalate co-treated with diisononyl phthalate co-treated with di-n-octyl phthalate co-treated with Dibutyl Phthalate co-treated with butylbenzyl phthalate co-treated with diisodecyl phthalate] results in increased expression of GPER1 mRNA (PMID 37364641)
- [Dietary Sucrose co-treated with Dietary Fats co-treated with bisphenol A co-treated with the compound co-treated with Tetrachlorodibenzodioxin co-treated with 2,4,5,2',4',5'-hexachlorobiphenyl] affects the expression of GPER1 mRNA (PMID 30722647)
- [Tetrachlorodibenzodioxin co-treated with 2,4,5,2',4',5'-hexachlorobiphenyl co-treated with the compound co-treated with bisphenol A co-treated with Dietary Sucrose co-treated with Dietary Fats] results in increased expression of GPER1 mRNA (PMID 32784060)
- [bisphenol A co-treated with the compound co-treated with diethyl phthalate co-treated with diisononyl phthalate co-treated with di-n-octyl phthalate co-treated with Dibutyl Phthalate co-treated with butylbenzyl phthalate co-treated with diisodecyl phthalate] results in decreased expression of GPI1 mRNA (PMID 37364641)
- [Tetrachlorodibenzodioxin co-treated with 2,4,5,2',4',5'-hexachlorobiphenyl co-treated with the compound co-treated with bisphenol A] results in decreased expression of GPIHBP1 mRNA (PMID 28433925)
- PPARA protein promotes the reaction [the compound results in decreased expression of GPR108 mRNA] (PMID 19850644)
- [diethyl phthalate co-treated with the compound co-treated with diisononyl phthalate co-treated with Dibutyl Phthalate co-treated with diisobutyl phthalate co-treated with butylbenzyl phthalate] affects the expression of GPR165 mRNA (PMID 39150890)
- [diethyl phthalate co-treated with the compound co-treated with diisononyl phthalate co-treated with Dibutyl Phthalate co-treated with diisobutyl phthalate co-treated with butylbenzyl phthalate] affects the expression of GPR3 mRNA (PMID 39150890)
- [diethyl phthalate co-treated with the compound co-treated with diisononyl phthalate co-treated with Dibutyl Phthalate co-treated with diisobutyl phthalate co-treated with butylbenzyl phthalate] affects the expression of GPRIN2 mRNA (PMID 39150890)
- [bisphenol A co-treated with the compound co-treated with Dibutyl Phthalate co-treated with butylbenzyl phthalate co-treated with diethyl phthalate co-treated with di-n-octyl phthalate co-treated with diisodecyl phthalate co-treated with diisononyl phthalate] results in increased expression of GPT protein (PMID 35739755)
- [Dietary Fats co-treated with the compound] results in increased expression of GPT protein (PMID 38199361)
- [the compound co-treated with Dietary Fats] results in increased expression of GPT protein (PMID 34303773)
- ferrostatin-1 inhibits the reaction [the compound results in increased expression of GPT protein] (PMID 36438553)
- Polyphenols inhibits the reaction [the compound results in increased expression of GPT protein] (PMID 37753369)
- [diethyl phthalate co-treated with Dibutyl Phthalate co-treated with diisobutyl phthalate co-treated with the compound co-treated with butylbenzyl phthalate co-treated with diisononyl phthalate] results in increased expression of GPX1 mRNA (PMID 37021957, 39947446)
- [diethyl phthalate co-treated with the compound co-treated with Dibutyl Phthalate co-treated with diisononyl phthalate co-treated with diisobutyl phthalate co-treated with butylbenzyl phthalate] results in decreased expression of GPX1 mRNA (PMID 28013214)
- Selenomethionine inhibits the reaction [the compound results in decreased activity of GPX1 protein] (PMID 20659492)
- Sodium Selenite inhibits the reaction [the compound results in decreased activity of GPX1 protein] (PMID 20659492)
- [Streptozocin co-treated with the compound] results in increased expression of GPX2 mRNA (PMID 31606821)
- Apigenin inhibits the reaction [the compound results in decreased expression of GPX4 mRNA] (PMID 35500696)
- Apigenin inhibits the reaction [the compound results in decreased expression of GPX4 protein] (PMID 35500696)
- ferrostatin-1 inhibits the reaction [the compound results in decreased expression of GPX4 protein] (PMID 36438553)
- selenomethylselenocysteine inhibits the reaction [the compound results in decreased expression of GPX4 protein] (PMID 39360521)
- [diethyl phthalate co-treated with the compound co-treated with diisononyl phthalate co-treated with Dibutyl Phthalate co-treated with diisobutyl phthalate co-treated with butylbenzyl phthalate] affects the expression of GRAMD1B mRNA (PMID 39150890)
- [Streptozocin co-treated with Dietary Fats co-treated with the compound] results in increased expression of GRAMD2A mRNA (PMID 33484791)
- [Tetrachlorodibenzodioxin co-treated with 2,4,5,2',4',5'-hexachlorobiphenyl co-treated with the compound co-treated with bisphenol A] results in decreased expression of GRB14 mRNA (PMID 28433925)
- [diethyl phthalate co-treated with the compound co-treated with diisononyl phthalate co-treated with Dibutyl Phthalate co-treated with diisobutyl phthalate co-treated with butylbenzyl phthalate] affects the expression of GREM2 mRNA (PMID 39150890)
- PPARA protein promotes the reaction [the compound results in decreased expression of GRK5 mRNA] (PMID 19850644)
- 4-methyl-N1-(3-phenylpropyl)benzene-1,2-diamine inhibits the reaction [the compound results in increased cleavage of GSDMD protein] (PMID 36774801)
- Lycopene inhibits the reaction [the compound results in increased expression of GSDMD protein] (PMID 36610486)
- the compound promotes the reaction [[Streptozocin co-treated with Dietary Fats] results in decreased phosphorylation of GSK3B protein] (PMID 33484791)
- the compound promotes the reaction [Streptozocin results in decreased phosphorylation of GSK3B protein] (PMID 31606821)
- the compound inhibits the reaction [[Streptozocin co-treated with Dietary Fats] results in decreased expression of GSPT2 mRNA] (PMID 33484791)
- [diethyl phthalate co-treated with Dibutyl Phthalate co-treated with diisobutyl phthalate co-treated with the compound co-treated with butylbenzyl phthalate co-treated with diisononyl phthalate] results in decreased expression of GSR mRNA (PMID 39947446)
- [diethyl phthalate co-treated with the compound co-treated with Dibutyl Phthalate co-treated with diisononyl phthalate co-treated with diisobutyl phthalate co-treated with butylbenzyl phthalate] results in decreased expression of GSR mRNA (PMID 28013214)
- Lycopene inhibits the reaction [the compound results in increased expression of GSS mRNA] (PMID 35917956, 36610486)
- PPARA protein promotes the reaction [the compound results in decreased expression of GSTA2 mRNA] (PMID 19850644)
- [diethyl phthalate co-treated with the compound co-treated with diisononyl phthalate co-treated with Dibutyl Phthalate co-treated with diisobutyl phthalate co-treated with butylbenzyl phthalate] affects the expression of GSTA3 mRNA (PMID 39150890)
- PPARA protein promotes the reaction [the compound results in decreased expression of GSTA4 mRNA] (PMID 19850644)
- PPARA protein promotes the reaction [the compound results in increased expression of GSTK1 mRNA] (PMID 19850644)
- PPARA protein inhibits the reaction [the compound results in increased expression of GSTM1 mRNA] (PMID 19850644)
- [Tetrachlorodibenzodioxin co-treated with 2,4,5,2',4',5'-hexachlorobiphenyl co-treated with the compound co-treated with bisphenol A] results in decreased expression of GSTM1 mRNA (PMID 28433925)
- [the compound co-treated with Dibutyl Phthalate co-treated with butylbenzyl phthalate co-treated with 4-nonylphenol co-treated with 4-tert-octylphenol] results in decreased expression of GSTM2 mRNA (PMID 30698749)
- [Tetrachlorodibenzodioxin co-treated with 2,4,5,2',4',5'-hexachlorobiphenyl co-treated with the compound co-treated with bisphenol A] results in decreased expression of GSTM2 mRNA (PMID 28433925)
- PPARA protein inhibits the reaction [the compound results in increased expression of GSTM3 mRNA] (PMID 19850644)
- [Tetrachlorodibenzodioxin co-treated with 2,4,5,2',4',5'-hexachlorobiphenyl co-treated with the compound co-treated with bisphenol A] results in decreased expression of GSTM3 mRNA (PMID 28433925)
- PPARA protein promotes the reaction [the compound results in increased expression of GSTM4 mRNA] (PMID 19850644)
- [Tetrachlorodibenzodioxin co-treated with 2,4,5,2',4',5'-hexachlorobiphenyl co-treated with the compound co-treated with bisphenol A] results in decreased expression of GSTM4 mRNA (PMID 28433925)
- PPARA protein promotes the reaction [the compound results in increased expression of GSTM5 mRNA] (PMID 19850644)
- [Tetrachlorodibenzodioxin co-treated with 2,4,5,2',4',5'-hexachlorobiphenyl co-treated with the compound co-treated with bisphenol A] results in decreased expression of GSTM5 mRNA (PMID 28433925)
- [Tetrachlorodibenzodioxin co-treated with 2,4,5,2',4',5'-hexachlorobiphenyl co-treated with the compound co-treated with bisphenol A] results in decreased expression of GSTM6 mRNA (PMID 28433925)
- [the compound co-treated with Dibutyl Phthalate co-treated with butylbenzyl phthalate co-treated with 4-nonylphenol co-treated with 4-tert-octylphenol] results in decreased expression of GSTM7 mRNA (PMID 30698749)
- [Tetrachlorodibenzodioxin co-treated with 2,4,5,2',4',5'-hexachlorobiphenyl co-treated with the compound co-treated with bisphenol A] results in decreased expression of GSTM7 mRNA (PMID 28433925)
- PPARA protein inhibits the reaction [the compound results in decreased expression of GSTT2 mRNA] (PMID 19850644)
- PPARA protein promotes the reaction [the compound results in decreased expression of H1F4 mRNA] (PMID 19850644)
- PPARA protein inhibits the reaction [the compound results in decreased expression of H2AJ mRNA] (PMID 19850644)
- [the compound co-treated with Dietary Fats] results in increased phosphorylation of H2AX protein (PMID 30939196)
- [the compound results in increased methylation of H2BC1 promoter] which results in decreased expression of H2BC1 mRNA (PMID 34319233, 34319233)
- [Streptozocin co-treated with Dietary Fats co-treated with the compound] results in decreased expression of H2BC14 mRNA (PMID 33484791)
- [Streptozocin co-treated with Dietary Fats co-treated with the compound] results in decreased expression of H2BC3 mRNA (PMID 33484791)
- PPARA protein inhibits the reaction [the compound results in decreased expression of H2-EB1 mRNA] (PMID 19850644)
- the compound inhibits the reaction [[Streptozocin co-treated with Dietary Fats] results in increased expression of H3C2 mRNA] (PMID 33484791)
- [diethyl phthalate co-treated with the compound co-treated with diisononyl phthalate co-treated with Dibutyl Phthalate co-treated with diisobutyl phthalate co-treated with butylbenzyl phthalate] affects the expression of H3F3B mRNA (PMID 39150890)
- the compound results in decreased methylation of and results in decreased expression of HABP2 mRNA (PMID 34120004)
- PPARA protein promotes the reaction [the compound results in increased expression of HACD3 mRNA] (PMID 19850644)
- PPARA protein promotes the reaction [the compound results in increased expression of HACL1 mRNA] (PMID 19850644)
- PPARA protein promotes the reaction [the compound results in increased expression of HADH mRNA] (PMID 19850644)
- [diethyl phthalate co-treated with the compound co-treated with diisononyl phthalate co-treated with Dibutyl Phthalate co-treated with diisobutyl phthalate co-treated with butylbenzyl phthalate] affects the expression of HADHA mRNA (PMID 39150890)
- PPARA protein promotes the reaction [the compound results in increased expression of HADHA mRNA] (PMID 19850644)
- [diethyl phthalate co-treated with the compound co-treated with diisononyl phthalate co-treated with Dibutyl Phthalate co-treated with diisobutyl phthalate co-treated with butylbenzyl phthalate] affects the expression of HADHB mRNA (PMID 39150890)
- PPARA protein promotes the reaction [the compound results in increased expression of HADHB mRNA] (PMID 19850644)
- [Streptozocin co-treated with Dietary Fats co-treated with the compound] results in increased expression of HAPLN1 mRNA (PMID 33484791)
- [diethyl phthalate co-treated with the compound co-treated with diisononyl phthalate co-treated with Dibutyl Phthalate co-treated with diisobutyl phthalate co-treated with butylbenzyl phthalate] affects the expression of HAS2 mRNA (PMID 39150890)
- Lycopene inhibits the reaction [the compound results in increased expression of HAVCR1 protein] (PMID 34670089)
- [diethyl phthalate co-treated with the compound co-treated with diisononyl phthalate co-treated with Dibutyl Phthalate co-treated with diisobutyl phthalate co-treated with butylbenzyl phthalate] affects the expression of HCK mRNA (PMID 39150890)
- [the compound co-treated with Streptozocin co-treated with Dietary Fats] results in decreased expression of HESX1 mRNA (PMID 33484791)
- the compound inhibits the reaction [[Streptozocin co-treated with Dietary Fats] results in increased expression of HESX1 mRNA] (PMID 33484791)
- Verapamil promotes the reaction [the compound results in decreased expression of HEY2 mRNA] (PMID 31086358)
- Verapamil promotes the reaction [the compound results in decreased expression of HEY2 protein] (PMID 31086358)
- Verapamil promotes the reaction [the compound results in increased expression of HEY2 mRNA] (PMID 31086358)
- PPARA protein promotes the reaction [the compound results in increased expression of HIBCH mRNA] (PMID 19850644)
- [the compound co-treated with Dibutyl Phthalate co-treated with butylbenzyl phthalate co-treated with 4-nonylphenol co-treated with 4-tert-octylphenol] results in increased expression of HINT1 mRNA (PMID 30698749)
- PPARA protein promotes the reaction [the compound results in increased expression of HIP1R mRNA] (PMID 19850644)
- [bisphenol A co-treated with the compound co-treated with diethyl phthalate co-treated with diisononyl phthalate co-treated with di-n-octyl phthalate co-treated with Dibutyl Phthalate co-treated with butylbenzyl phthalate co-treated with diisodecyl phthalate] results in decreased expression of HK1 mRNA (PMID 37364641)
- [diethyl phthalate co-treated with the compound co-treated with diisononyl phthalate co-treated with Dibutyl Phthalate co-treated with diisobutyl phthalate co-treated with butylbenzyl phthalate] affects the expression of HMGB2 mRNA (PMID 39150890)
- PPARA protein promotes the reaction [the compound results in increased expression of HMGCL mRNA] (PMID 19850644)
- [bisphenol A co-treated with the compound co-treated with Dibutyl Phthalate co-treated with butylbenzyl phthalate co-treated with diethyl phthalate co-treated with di-n-octyl phthalate co-treated with diisodecyl phthalate co-treated with diisononyl phthalate] results in increased expression of HMGCR mRNA (PMID 35739755)
- [Dietary Sucrose co-treated with Dietary Fats co-treated with bisphenol A co-treated with the compound co-treated with Tetrachlorodibenzodioxin co-treated with 2,4,5,2',4',5'-hexachlorobiphenyl] results in decreased expression of HMGCR mRNA (PMID 30722647)
- PPARA protein promotes the reaction [the compound results in increased expression of HMGCR mRNA] (PMID 19850644)
- [Tetrachlorodibenzodioxin co-treated with bisphenol A co-treated with 2,4,5,2',4',5'-hexachlorobiphenyl co-treated with the compound] inhibits the reaction [Dietary Fats results in decreased expression of HMGCR mRNA] (PMID 23756648)
- [diethyl phthalate co-treated with the compound co-treated with diisononyl phthalate co-treated with Dibutyl Phthalate co-treated with diisobutyl phthalate co-treated with butylbenzyl phthalate] affects the expression of HMGCS1 mRNA (PMID 39150890)
- [Tetrachlorodibenzodioxin co-treated with 2,4,5,2',4',5'-hexachlorobiphenyl co-treated with the compound co-treated with bisphenol A] results in decreased expression of HMGCS1 mRNA (PMID 28433925)
- [the compound results in increased abundance of mono-(2-ethylhexyl)phthalate] which results in increased expression of HMGCS2 mRNA (PMID 38730545)
- [bisphenol A co-treated with the compound co-treated with diethyl phthalate co-treated with diisononyl phthalate co-treated with di-n-octyl phthalate co-treated with Dibutyl Phthalate co-treated with butylbenzyl phthalate co-treated with diisodecyl phthalate] results in decreased expression of HMOX1 mRNA (PMID 37364641)
- [the compound co-treated with OVAL protein] results in increased expression of HMOX1 mRNA (PMID 23148021)
- Lycopene inhibits the reaction [the compound results in decreased expression of HMOX1 mRNA] (PMID 36610486)
- Lycopene inhibits the reaction [the compound results in increased expression of HMOX1 mRNA] (PMID 35917956)
- Lycopene inhibits the reaction [the compound results in increased expression of HMOX1 protein] (PMID 35917956)
- PPARA protein promotes the reaction [the compound results in increased expression of HOOK2 mRNA] (PMID 19850644)
- the compound results in decreased methylation of and results in increased expression of HOXD3 mRNA (PMID 34120004)
- the compound inhibits the reaction [[Streptozocin co-treated with Dietary Fats] results in increased expression of HP mRNA] (PMID 33484791)
- [diethyl phthalate co-treated with the compound co-treated with diisononyl phthalate co-treated with Dibutyl Phthalate co-treated with diisobutyl phthalate co-treated with butylbenzyl phthalate] results in increased expression of HP mRNA (PMID 39150890)

Compound: Diethylhexyl Phthalate (MeSH D004051)
